# Acoramidis hydrochloride (JAN/USAN)
KEGG drug D11973
Also called: Attruby (TN); Beyonttra (TN)

[Properties]
Formula: C15H17FN2O3. HCl
Exact mass: 328.0990
Mol weight: 328.76

[Efficacy]
Amyloidogenesis suppressant

[Diseases]
Cardiomyopathy of transthyretin-mediated amyloidosis

[Targets]
TTR

[Pathways of the targets]
Thyroid hormone synthesis (hsa04918)

[Metabolism]
Enzyme: UGT1A9, UGT1A1, UGT2B7

[Class]
Metabolizing enzyme substrate
DG02924  UGT substrate
DG03183  UGT1A1 substrate
DG03188  UGT1A9 substrate
DG03190  UGT2B7 substrate

[Classification]
Anatomical Therapeutic Chemical (ATC) classification > C CARDIOVASCULAR SYSTEM > C01 CARDIAC THERAPY > C01E OTHER CARDIAC PREPARATIONS > C01EB Other cardiac preparations > C01EB25 Acoramidis
Therapeutic category of drugs in Japan > 2  Agents affecting individual organs > 21  Cardiovascular agents > 219  Miscellaneous > 2190  Miscellaneous
Drug groups > Metabolizing enzyme substrate > DG02924  UGT substrate > DG03183  UGT1A1 substrate > DG03143  Acoramidis
Drug groups > Metabolizing enzyme substrate > DG02924  UGT substrate > DG03188  UGT1A9 substrate > DG03143  Acoramidis
Drug groups > Metabolizing enzyme substrate > DG02924  UGT substrate > DG03190  UGT2B7 substrate > DG03143  Acoramidis
Target-based classification of drugs > Transporters > Other transporters > Others > TTR
New drug approvals in the USA [br08319.html] > New molecular entities and new therapeutic biological products
New drug approvals in Europe [br08329.html] > European public assessment reports (EPAR) authorised medicine
New drug approvals in Japan [br08318.html] > Drugs with new active ingredients
New drug approvals in the USA, Europe and Japan [br08328.html] > Approval dates by FDA, EMA and PMDA
Drug metabolizing enzymes and transporters [br08309.html] > Drug metabolizing enzymes

[Comment]
Treatment of patients with transthyretin amyloidosis
Therapeutic category: 2190
ATC code: C01EB25
Chemical structure group: DG03143
Product (DG03143): D11973<JP/US>

[Cross-references]
CAS: 2242751-53-5
PubChem: 497620386
